xylosides
Mus musculus, Comparative Toxicogenomics Database, MeSH C010807

Xylosides results in decreased secretion of protein:
- Mmp9 (PMID 14511379)

Interactions in context:
- xylosides results in decreased activity of and results in decreased secretion of PLAU protein (PMID 14511379)

Effects on cell and tissue processes:
- xylosides results in decreased proteoglycan biosynthetic process, in Macrophages, Cell Line (PMID 9560300)
